Model for the enhanced level of induced protection against Pst in Arabidopsis plants simultaneously expressing SAR and ISR
Enhancement of induced disease resistance by simultaneous activation of salicylate- and jasmonate-dependent defense pathways in Arabidopsis thaliana. Saskia C. M. van Wees, et al. Proc Natl Acad Sci U S A. 2000 Jul 18;97(15):8711-8716. PMC27013, F5

Model for the enhanced level of induced protection against Pst in Arabidopsis plants simultaneously expressing SAR and ISR. Pathogen-induced SAR is dependent on SA, requires NPR1, and is associated with PR gene expression (, ). WCS417r-mediated ISR requires responsiveness to JA and ethylene, also is dependent on NPR1 but is not associated with PR gene expression (), indicating that downstream of NPR1 the pathways diverge. PR proteins that accumulate in plants expressing SAR are unlikely to contribute to induced resistance against P. syringae pathogens (). Cross-talk between the SAR and the ISR pathway is absent. Simultaneous activation of SAR and ISR results in an additive effect on the level of protection against Pst. This is not accompanied by an increase in the expression of the Npr1 gene. Therefore, the enhanced level of induced protection against Pst must be accomplished through the parallel activation of so far unidentified defense responses that are all effective against Pst. The complementary effects on the level of protection could be achieved through the production of distinct (model I) or more of the same antibacterial gene products (model II). In both cases, simultaneous induction of SAR and ISR leads to enhanced levels of defensive components that are active against Pst. Question marks indicate unidentified defensive components.
